Glycerophospholipid Metabolism in Escherichia coli O157:H7 str. EDL933 (part 1 of 2)
Subsystem of iZ_1308, a genome-scale metabolic model of Escherichia coli O157:H7 str. EDL933. It holds 246 reactions and 24 genes.

reaction | equation | compartment | EC | gene rule | PMID
ACPPAT120: Acyl-(acyl carrier protein):phosphate acyltransferase (C12:0) | Dodecanoyl-ACP (n-C12:0ACP) + H+ + Phosphate -> Acyl carrier protein + Dodecanoly-phosphate (n-C12:0) | cytosol | - | acpP and plsX | -
APG3PAT120: Acyl-phosphate:glycerol-3-phosphate acyltransferase (C12:0) | Dodecanoly-phosphate (n-C12:0) + Glycerol 3-phosphate -> 1-dodecanoyl-sn-glycerol 3-phosphate + H+ + Phosphate | cytosol | - | ygiH | -
AGPAT120: 1-tetradecanoyl-sn-glycerol 3-phosphate O-acyltransferase (n-C12:0) | 1-dodecanoyl-sn-glycerol 3-phosphate + Dodecanoyl-ACP (n-C12:0ACP) -> Acyl carrier protein + 1,2-didodecanoyl-sn-glycerol 3-phosphate | cytosol | 2.3.1.51 | plsC | -
DASYN120: CDP-diacylglycerol synthetase (n-C12:0) | CTP + H+ + 1,2-didodecanoyl-sn-glycerol 3-phosphate -> CDP-1,2-didodecanoylglycerol + Diphosphate | cytosol | 2.7.7.41 | cdsA | -
CDAPPA120: CDP-Diacylglycerol pyrophostatase (n-C12:0) | CDP-1,2-didodecanoylglycerol + H2O -> CMP + 2 H+ + 1,2-didodecanoyl-sn-glycerol 3-phosphate | cytosol | 3.6.1.26 | cdh | -
PAPA120: Phosphatidate phosphatase (n-C12:0) | H2O + 1,2-didodecanoyl-sn-glycerol 3-phosphate -> 1,2-Diacyl-sn-glycerol (didodecanoyl, n-C12:0) + Phosphate | cytosol | - | pgpB | -
DAGK120: Diacylglycerol kinase (n-C12:0) | 1,2-Diacyl-sn-glycerol (didodecanoyl, n-C12:0) + ATP -> ADP + H+ + 1,2-didodecanoyl-sn-glycerol 3-phosphate | cytosol | - | dgkA | -
PGSA120: Phosphatidylglycerol synthase (n-C12:0) | CDP-1,2-didodecanoylglycerol + Glycerol 3-phosphate -> CMP + H+ + Phosphatidylglycerophosphate (didodecanoyl, n-C12:0) | cytosol | 2.7.8.5 | pgsA | -
PGPP120: Phosphatidylglycerol phosphate phosphatase (n-C14:0) | H2O + Phosphatidylglycerophosphate (didodecanoyl, n-C12:0) -> Phosphatidylglycerol (didodecanoyl, n-C12:0) + Phosphate | cytosol | 3.1.3.27 | pgpB or pgpA | -
LPLIPAL2ATE120: Lysophospholipase L2 (acyltransferase, 2-acyl-glycerophosphoethanolamine, n-C12:0) | 2-Acyl-sn-glycero-3-phosphoethanolamine (n-C12:0) + Phosphatidylglycerol (didodecanoyl, n-C12:0) -> Acyl phosphatidylglycerol (n-C12:0) + Sn-Glycero-3-phosphoethanolamine | cytosol | - | pldB | -
GPDDA2: Glycerophosphodiester phosphodiesterase (Glycerophosphoethanolamine) | Sn-Glycero-3-phosphoethanolamine + H2O -> Ethanolamine + Glycerol 3-phosphate + H+ | cytosol | 3.1.4.46, 3.1.4.2 | ugpQ | -
APG3PAT140: Acyl-phosphate:glycerol-3-phosphate acyltransferase (C14:0) | Glycerol 3-phosphate + Tetradecanoyl-phosphate (n-C14:0) -> 1-tetradecanoyl-sn-glycerol 3-phosphate + H+ + Phosphate | cytosol | - | ygiH | -
AGPAT140: 1-tetradecanoyl-sn-glycerol 3-phosphate O-acyltransferase (n-C14:0) | 1-tetradecanoyl-sn-glycerol 3-phosphate + Myristoyl-ACP (n-C14:0ACP) -> Acyl carrier protein + 1,2-ditetradecanoyl-sn-glycerol 3-phosphate | cytosol | 2.3.1.51 | plsC | -
DASYN140: CDP-diacylglycerol synthetase (n-C14:0) | CTP + H+ + 1,2-ditetradecanoyl-sn-glycerol 3-phosphate -> CDP-1,2-ditetradecanoylglycerol + Diphosphate | cytosol | 2.7.7.41 | cdsA | -
CDAPPA140: CDP-Diacylglycerol pyrophostatase (n-C14:0) | CDP-1,2-ditetradecanoylglycerol + H2O -> CMP + 2 H+ + 1,2-ditetradecanoyl-sn-glycerol 3-phosphate | cytosol | 3.6.1.26 | cdh | -
PAPA140: Phosphatidate phosphatase (n-C14:0) | H2O + 1,2-ditetradecanoyl-sn-glycerol 3-phosphate -> 1,2-Diacyl-sn-glycerol (ditetradecanoyl, n-C14:0) + Phosphate | cytosol | - | pgpB | -
DAGK140: Diacylglycerol kinase (n-C14:0) | 1,2-Diacyl-sn-glycerol (ditetradecanoyl, n-C14:0) + ATP -> ADP + H+ + 1,2-ditetradecanoyl-sn-glycerol 3-phosphate | cytosol | - | dgkA | -
PGSA140: Phosphatidylglycerol synthase (n-C14:0) | CDP-1,2-ditetradecanoylglycerol + Glycerol 3-phosphate -> CMP + H+ + Phosphatidylglycerophosphate (ditetradecanoyl, n-C14:0) | cytosol | - | pgsA | -
PGPP140: Phosphatidylglycerol phosphate phosphatase (n-C14:0) | H2O + Phosphatidylglycerophosphate (ditetradecanoyl, n-C14:0) -> Phosphatidylglycerol (ditetradecanoyl, n-C14:0) + Phosphate | cytosol | - | pgpB or pgpA | -
LPLIPAL2ATE140: Lysophospholipase L2 (acyltransferase, 2-acyl-glycerophosphoethanolamine, n-C14:0) | 2-Acyl-sn-glycero-3-phosphoethanolamine (n-C14:0) + Phosphatidylglycerol (ditetradecanoyl, n-C14:0) -> Acyl phosphatidylglycerol (n-C14:0) + Sn-Glycero-3-phosphoethanolamine | cytosol | - | pldB | -
LPLIPAL2ATG140: Lysophospholipase L2 (acyltransferase, 2-acyl-glycerophosphoglycerol, n-C14:0) | 2-Acyl-sn-glycero-3-phosphoglycerol (n-C14:0) + Phosphatidylglycerol (ditetradecanoyl, n-C14:0) -> Acyl phosphatidylglycerol (n-C14:0) + Glycerophosphoglycerol | cytosol | - | pldB | -
GPDDA4: Glycerophosphodiester phosphodiesterase (Glycerophosphoglycerol) | Glycerophosphoglycerol + H2O -> Glycerol 3-phosphate + Glycerol + H+ | cytosol | 3.1.4.46 | ugpQ | -
APG3PAT141: Acyl-phosphate:glycerol-3-phosphate acyltransferase (C14:1) | Glycerol 3-phosphate + Tetradecanoyl-phosphate (n-C14:1) -> 1-tetradec-7-enoyl-sn-glycerol 3-phosphate + H+ + Phosphate | cytosol | - | ygiH | -
AGPAT141: 1-tetradec-7-enoyl-sn-glycerol 3-phosphate O-acyltransferase (n-C14:1) | 1-tetradec-7-enoyl-sn-glycerol 3-phosphate + Cis-tetradec-7-enoyl-[acyl-carrier protein] (n-C14:1) -> Acyl carrier protein + 1,2-ditetradec-7-enoyl-sn-glycerol 3-phosphate | cytosol | 2.3.1.51 | plsC | -
DASYN141: CDP-diacylglycerol synthetase (n-C14:1) | CTP + H+ + 1,2-ditetradec-7-enoyl-sn-glycerol 3-phosphate -> CDP-1,2-ditetradec-7-enoylglycerol + Diphosphate | cytosol | 2.7.7.41 | cdsA | -
CDAPPA141: CDP-Diacylglycerol pyrophostatase (n-C14:1) | CDP-1,2-ditetradec-7-enoylglycerol + H2O -> CMP + 2 H+ + 1,2-ditetradec-7-enoyl-sn-glycerol 3-phosphate | cytosol | 3.6.1.26 | cdh | -
PAPA141: Phosphatidate phosphatase (n-C14:1) | H2O + 1,2-ditetradec-7-enoyl-sn-glycerol 3-phosphate -> 1,2-Diacyl-sn-glycerol (ditetradec-7-enoyl, n-C14:1) + Phosphate | cytosol | - | pgpB | -
DAGK141: Diacylglycerol kinase (n-C14:1) | 1,2-Diacyl-sn-glycerol (ditetradec-7-enoyl, n-C14:1) + ATP -> ADP + H+ + 1,2-ditetradec-7-enoyl-sn-glycerol 3-phosphate | cytosol | - | dgkA | -
PGSA141: Phosphatidylglycerol synthase (n-C14:1) | CDP-1,2-ditetradec-7-enoylglycerol + Glycerol 3-phosphate -> CMP + H+ + Phosphatidylglycerophosphate (ditetradec-7-enoyl, n-C14:1) | cytosol | - | pgsA | -
PGPP141: Phosphatidylglycerol phosphate phosphatase (n-C14:1) | H2O + Phosphatidylglycerophosphate (ditetradec-7-enoyl, n-C14:1) -> Phosphatidylglycerol (ditetradec-7-enoyl, n-C14:1) + Phosphate | cytosol | - | pgpB or pgpA | -
LPLIPAL2ATE141: Lysophospholipase L2 (acyltransferase, 2-acyl-glycerophosphoethanolamine, n-C14:1) | 2-Acyl-sn-glycero-3-phosphoethanolamine (n-C14:1) + Phosphatidylglycerol (ditetradec-7-enoyl, n-C14:1) -> Acyl phosphatidylglycerol (n-C14:1) + Sn-Glycero-3-phosphoethanolamine | cytosol | - | pldB | -
LPLIPAL2ATG141: Lysophospholipase L2 (acyltransferase, 2-acyl-glycerophosphoglycerol, n-C14:1) | 2-Acyl-sn-glycero-3-phosphoglycerol (n-C14:1) + Phosphatidylglycerol (ditetradec-7-enoyl, n-C14:1) -> Acyl phosphatidylglycerol (n-C14:1) + Glycerophosphoglycerol | cytosol | - | pldB | -
PSSA141: Phosphatidylserine syntase (n-C14:1) | CDP-1,2-ditetradec-7-enoylglycerol + L-Serine -> CMP + H+ + Phosphatidylserine (ditetradec-7-enoyl, n-C14:1) | cytosol | - | pssA | -
PSD141: Phosphatidylserine decarboxylase (n-C14:1) | H+ + Phosphatidylserine (ditetradec-7-enoyl, n-C14:1) -> CO2 + Phosphatidylethanolamine (ditetradec-7-enoyl, n-C14:1) | cytosol | - | Z5766 | -
APG3PAT160: Acyl-phosphate:glycerol-3-phosphate acyltransferase (C16:0) | Glycerol 3-phosphate + Hexadecanoyl-phosphate (n-C16:0) -> 1-hexadecanoyl-sn-glycerol 3-phosphate + H+ + Phosphate | cytosol | - | ygiH | -
AGPAT160: 1-hexadecanoyl-sn-glycerol 3-phosphate O-acyltransferase (n-C16:0) | 1-hexadecanoyl-sn-glycerol 3-phosphate + Palmitoyl-ACP (n-C16:0ACP) -> Acyl carrier protein + 1,2-dihexadecanoyl-sn-glycerol 3-phosphate | cytosol | 2.3.1.51 | plsC | -
DASYN160: CDP-diacylglycerol synthetase (n-C16:0) | CTP + H+ + 1,2-dihexadecanoyl-sn-glycerol 3-phosphate -> CDP-1,2-dihexadecanoylglycerol + Diphosphate | cytosol | 2.7.7.41 | cdsA | -
CDAPPA160: CDP-Diacylglycerol pyrophostatase (n-C16:0) | CDP-1,2-dihexadecanoylglycerol + H2O -> CMP + 2 H+ + 1,2-dihexadecanoyl-sn-glycerol 3-phosphate | cytosol | 3.6.1.26 | cdh | -
PAPA160: Phosphatidate phosphatase (n-C16:0) | H2O + 1,2-dihexadecanoyl-sn-glycerol 3-phosphate -> 1,2-Diacyl-sn-glycerol (dihexadecanoyl, n-C16:0) + Phosphate | cytosol | 3.1.3.4 | pgpB | -
DAGK160: Diacylglycerol kinase (n-C16:0) | 1,2-Diacyl-sn-glycerol (dihexadecanoyl, n-C16:0) + ATP -> ADP + H+ + 1,2-dihexadecanoyl-sn-glycerol 3-phosphate | cytosol | 2.7.1.107 | dgkA | -
PGSA160: Phosphatidylglycerol synthase (n-C16:0) | CDP-1,2-dihexadecanoylglycerol + Glycerol 3-phosphate -> CMP + H+ + Phosphatidylglycerophosphate (dihexadecanoyl, n-C16:0) | cytosol | 2.7.8.5 | pgsA | -
PGPP160: Phosphatidylglycerol phosphate phosphatase (n-C16:0) | H2O + Phosphatidylglycerophosphate (dihexadecanoyl, n-C16:0) -> Phosphatidylglycerol (dihexadecanoyl, n-C16:0) + Phosphate | cytosol | 3.1.3.27 | pgpA or pgpB | -
LPLIPAL2ATE160: Lysophospholipase L2 (acyltransferase, 2-acyl-glycerophosphoethanolamine, n-C16:0) | 2-Acyl-sn-glycero-3-phosphoethanolamine (n-C16:0) + Phosphatidylglycerol (dihexadecanoyl, n-C16:0) -> Acyl phosphatidylglycerol (n-C16:0) + Sn-Glycero-3-phosphoethanolamine | cytosol | - | pldB | -
LPLIPAL2ATG160: Lysophospholipase L2 (acyltransferase, 2-acyl-glycerophosphoglycerol, n-C16:0) | 2-Acyl-sn-glycero-3-phosphoglycerol (n-C16:0) + Phosphatidylglycerol (dihexadecanoyl, n-C16:0) -> Acyl phosphatidylglycerol (n-C16:0) + Glycerophosphoglycerol | cytosol | - | pldB | -
PSSA160: Phosphatidylserine syntase (n-C16:0) | CDP-1,2-dihexadecanoylglycerol + L-Serine -> CMP + H+ + Phosphatidylserine (dihexadecanoyl, n-C16:0) | cytosol | 2.7.8.8 | pssA | -
PSD160: Phosphatidylserine decarboxylase (n-C16:0) | H+ + Phosphatidylserine (dihexadecanoyl, n-C16:0) -> CO2 + Phosphatidylethanolamine (dihexadecanoyl, n-C16:0) | cytosol | 4.1.1.65 | Z5766 | -
APG3PAT161: Acyl-phosphate:glycerol-3-phosphate acyltransferase (C16:1) | Glycerol 3-phosphate + Hexadecanoyl-phosphate (n-C16:1) -> 1-hexadec-9-enoyl-sn-glycerol 3-phosphate + H+ + Phosphate | cytosol | - | ygiH | -
AGPAT161: 1-hexadec-7-enoyl-sn-glycerol 3-phosphate O-acyltransferase (n-C16:1) | 1-hexadec-9-enoyl-sn-glycerol 3-phosphate + Cis-hexadec-9-enoyl-[acyl-carrier protein] (n-C16:1) -> Acyl carrier protein + 1,2-dihexadec-9-enoyl-sn-glycerol 3-phosphate | cytosol | 2.3.1.51 | plsC | -
DASYN161: CDP-diacylglycerol synthetase (n-C16:1) | CTP + H+ + 1,2-dihexadec-9-enoyl-sn-glycerol 3-phosphate -> CDP-1,2-dihexadec-9-enoylglycerol + Diphosphate | cytosol | 2.7.7.41 | cdsA | -
CDAPPA161: CDP-Diacylglycerol pyrophostatase (n-C16:1) | CDP-1,2-dihexadec-9-enoylglycerol + H2O -> CMP + 2 H+ + 1,2-dihexadec-9-enoyl-sn-glycerol 3-phosphate | cytosol | 3.6.1.26 | cdh | -
PAPA161: Phosphatidate phosphatase (n-C16:1) | H2O + 1,2-dihexadec-9-enoyl-sn-glycerol 3-phosphate -> 1,2-Diacyl-sn-glycerol (dihexadec-9-enoyl, n-C16:1) + Phosphate | cytosol | - | pgpB | -
DAGK161: Diacylglycerol kinase (n-C16:1) | 1,2-Diacyl-sn-glycerol (dihexadec-9-enoyl, n-C16:1) + ATP -> ADP + H+ + 1,2-dihexadec-9-enoyl-sn-glycerol 3-phosphate | cytosol | - | dgkA | -
PGSA161: Phosphatidylglycerol synthase (n-C16:1) | CDP-1,2-dihexadec-9-enoylglycerol + Glycerol 3-phosphate -> CMP + H+ + Phosphatidylglycerophosphate (dihexadec-9-enoyl, n-C16:1) | cytosol | 2.7.8.5 | pgsA | -
PGPP161: Phosphatidylglycerol phosphate phosphatase (n-C16:1) | H2O + Phosphatidylglycerophosphate (dihexadec-9-enoyl, n-C16:1) -> Phosphatidylglycerol (dihexadec-9-enoyl, n-C16:1) + Phosphate | cytosol | 3.1.3.27 | pgpB or pgpA | -
CFAS160G: Cyclopropane fatty acid synthase (Phosphatidylglycerol, n-C16:0) | 2 S-Adenosyl-L-methionine + Phosphatidylglycerol (dihexadec-9-enoyl, n-C16:1) -> 2 S-Adenosyl-L-homocysteine + Cyclopropane phosphatidylglycerol (dihexadec-9,10-cyclo-anoyl, n-C16:0 cyclo) + 2 H+ | cytosol | 2.1.1.79 | cfa | -
LPLIPAL2ATE161: Lysophospholipase L2 (acyltransferase, 2-acyl-glycerophosphoethanolamine, n-C16:1) | 2-Acyl-sn-glycero-3-phosphoethanolamine (n-C16:1) + Phosphatidylglycerol (dihexadec-9-enoyl, n-C16:1) -> Acyl phosphatidylglycerol (n-C16:1) + Sn-Glycero-3-phosphoethanolamine | cytosol | - | pldB | -
LPLIPAL2ATG161: Lysophospholipase L2 (acyltransferase, 2-acyl-glycerophosphoglycerol, n-C16:1) | 2-Acyl-sn-glycero-3-phosphoglycerol (n-C16:1) + Phosphatidylglycerol (dihexadec-9-enoyl, n-C16:1) -> Acyl phosphatidylglycerol (n-C16:1) + Glycerophosphoglycerol | cytosol | - | pldB | -
PSSA161: Phosphatidylserine syntase (n-C16:1) | CDP-1,2-dihexadec-9-enoylglycerol + L-Serine -> CMP + H+ + Phosphatidylserine (dihexadec-9-enoyl, n-C16:1) | cytosol | 2.7.8.8 | pssA | -
PSD161: Phosphatidylserine decarboxylase (n-C16:1) | H+ + Phosphatidylserine (dihexadec-9-enoyl, n-C16:1) -> CO2 + Phosphatidylethanolamine (dihexadec-9enoyl, n-C16:1) | cytosol | 4.1.1.65 | Z5766 | -
CFAS160E: Cyclopropane fatty acid synthase (Phosphatidylethanolamine, n-C16:0) | 2 S-Adenosyl-L-methionine + Phosphatidylethanolamine (dihexadec-9enoyl, n-C16:1) -> 2 S-Adenosyl-L-homocysteine + Cyclopropane phosphatidylethanolamine (dihexadec-9,10-cyclo-anoyl, n-C16:0 cyclo) + 2 H+ | cytosol | 2.1.1.79 | cfa | -
APG3PAT180: Acyl-phosphate:glycerol-3-phosphate acyltransferase (C18:0) | Glycerol 3-phosphate + Octadecanoyl-phosphate (n-C18:0) -> 1-octadecanoyl-sn-glycerol 3-phosphate + H+ + Phosphate | cytosol | - | ygiH | -
AGPAT180: 1-octadecanoyl-sn-glycerol 3-phosphate O-acyltransferase (n-C18:0) | 1-octadecanoyl-sn-glycerol 3-phosphate + Octadecanoyl-ACP (n-C18:0ACP) -> Acyl carrier protein + 1,2-dioctadecanoyl-sn-glycerol 3-phosphate | cytosol | 2.3.1.51 | plsC | -
DASYN180: CDP-diacylglycerol synthetase (n-C18:0) | CTP + H+ + 1,2-dioctadecanoyl-sn-glycerol 3-phosphate -> CDP-1,2-dioctadecanoylglycerol + Diphosphate | cytosol | 2.7.7.41 | cdsA | -
CDAPPA180: CDP-Diacylglycerol pyrophostatase (n-C18:0) | CDP-1,2-dioctadecanoylglycerol + H2O -> CMP + 2 H+ + 1,2-dioctadecanoyl-sn-glycerol 3-phosphate | cytosol | 3.6.1.26 | cdh | -
PAPA180: Phosphatidate phosphatase (n-C18:0) | H2O + 1,2-dioctadecanoyl-sn-glycerol 3-phosphate -> 1,2-Diacyl-sn-glycerol (dioctadecanoyl, n-C18:0) + Phosphate | cytosol | - | pgpB | -
DAGK180: Diacylglycerol kinase (n-C18:0) | 1,2-Diacyl-sn-glycerol (dioctadecanoyl, n-C18:0) + ATP -> ADP + H+ + 1,2-dioctadecanoyl-sn-glycerol 3-phosphate | cytosol | - | dgkA | -
PGSA180: Phosphatidylglycerol synthase (n-C18:0) | CDP-1,2-dioctadecanoylglycerol + Glycerol 3-phosphate -> CMP + H+ + Phosphatidylglycerophosphate (dioctadecanoyl, n-C18:0) | cytosol | 2.7.8.5 | pgsA | -
PGPP180: Phosphatidylglycerol phosphate phosphatase (n-C18:0) | H2O + Phosphatidylglycerophosphate (dioctadecanoyl, n-C18:0) -> Phosphatidylglycerol (dioctadecanoyl, n-C18:0) + Phosphate | cytosol | 3.1.3.27 | pgpA or pgpB | -
LPLIPAL2ATE180: Lysophospholipase L2 (acyltransferase, 2-acyl-glycerophosphoethanolamine, n-C18:0) | 2-Acyl-sn-glycero-3-phosphoethanolamine (n-C18:0) + Phosphatidylglycerol (dioctadecanoyl, n-C18:0) -> Acyl phosphatidylglycerol (n-C18:0) + Sn-Glycero-3-phosphoethanolamine | cytosol | - | pldB | -
LPLIPAL2ATG180: Lysophospholipase L2 (acyltransferase, 2-acyl-glycerophosphoglycerol, n-C18:0) | 2-Acyl-sn-glycero-3-phosphoglycerol (n-C18:0) + Phosphatidylglycerol (dioctadecanoyl, n-C18:0) -> Acyl phosphatidylglycerol (n-C18:0) + Glycerophosphoglycerol | cytosol | - | pldB | -
PSSA180: Phosphatidylserine syntase (n-C18:0) | CDP-1,2-dioctadecanoylglycerol + L-Serine -> CMP + H+ + Phosphatidylserine (dioctadecanoyl, n-C18:0) | cytosol | 2.7.8.8 | pssA | -
PSD180: Phosphatidylserine decarboxylase (n-C18:0) | H+ + Phosphatidylserine (dioctadecanoyl, n-C18:0) -> CO2 + Phosphatidylethanolamine (dioctadecanoyl, n-C18:0) | cytosol | 4.1.1.65 | Z5766 | -
APG3PAT181: Acyl-phosphate:glycerol-3-phosphate acyltransferase (C18:1) | Glycerol 3-phosphate + Octadecanoyl-phosphate (n-C18:1) -> 1-octadec-11-enoyl-sn-glycerol 3-phosphate + H+ + Phosphate | cytosol | - | ygiH | -
AGPAT181: 1-octadec-7-enoyl-sn-glycerol 3-phosphate O-acyltransferase (n-C18:1) | 1-octadec-11-enoyl-sn-glycerol 3-phosphate + Cis-octadec-11-enoyl-[acyl-carrier protein] (n-C18:1) -> Acyl carrier protein + 1,2-dioctadec-11-enoyl-sn-glycerol 3-phosphate | cytosol | 2.3.1.51 | plsC | -
DASYN181: CDP-diacylglycerol synthetase (n-C18:1) | CTP + H+ + 1,2-dioctadec-11-enoyl-sn-glycerol 3-phosphate -> CDP-1,2-dioctadec-11-enoylglycerol + Diphosphate | cytosol | 2.7.7.41 | cdsA | -
CDAPPA181: CDP-Diacylglycerol pyrophostatase (n-C18:1) | CDP-1,2-dioctadec-11-enoylglycerol + H2O -> CMP + 2 H+ + 1,2-dioctadec-11-enoyl-sn-glycerol 3-phosphate | cytosol | 3.6.1.26 | cdh | -
PAPA181: Phosphatidate phosphatase (n-C18:1) | H2O + 1,2-dioctadec-11-enoyl-sn-glycerol 3-phosphate -> 1,2-Diacyl-sn-glycerol (dioctadec-11-enoyl, n-C18:1) + Phosphate | cytosol | - | pgpB | -
DAGK181: Diacylglycerol kinase (n-C18:1) | 1,2-Diacyl-sn-glycerol (dioctadec-11-enoyl, n-C18:1) + ATP -> ADP + H+ + 1,2-dioctadec-11-enoyl-sn-glycerol 3-phosphate | cytosol | - | dgkA | -
PGSA181: Phosphatidylglycerol synthase (n-C18:1) | CDP-1,2-dioctadec-11-enoylglycerol + Glycerol 3-phosphate -> CMP + H+ + Phosphatidylglycerophosphate (dioctadec-11-enoyl, n-C18:1) | cytosol | 2.7.8.5 | pgsA | -
PGPP181: Phosphatidylglycerol phosphate phosphatase (n-C18:1) | H2O + Phosphatidylglycerophosphate (dioctadec-11-enoyl, n-C18:1) -> Phosphatidylglycerol (dioctadec-11-enoyl, n-C18:1) + Phosphate | cytosol | 3.1.3.27 | pgpB or pgpA | -
CFAS180G: Cyclopropane fatty acid synthase (Phosphatidylglycerol, n-C18:0) | 2 S-Adenosyl-L-methionine + Phosphatidylglycerol (dioctadec-11-enoyl, n-C18:1) -> 2 S-Adenosyl-L-homocysteine + Cyclopropane phosphatidylglycerol (dioctadec-11,12-cyclo-anoyl, n-C18:0 cyclo) + 2 H+ | cytosol | 2.1.1.79 | cfa | -
LPLIPAL2ATE181: Lysophospholipase L2 (acyltransferase, 2-acyl-glycerophosphoethanolamine, n-C18:1) | 2-Acyl-sn-glycero-3-phosphoethanolamine (n-C18:1) + Phosphatidylglycerol (dioctadec-11-enoyl, n-C18:1) -> Acyl phosphatidylglycerol (n-C18:1) + Sn-Glycero-3-phosphoethanolamine | cytosol | - | pldB | -
LPLIPAL2ATG181: Lysophospholipase L2 (acyltransferase, 2-acyl-glycerophosphoglycerol, n-C18:1) | 2-Acyl-sn-glycero-3-phosphoglycerol (n-C18:1) + Phosphatidylglycerol (dioctadec-11-enoyl, n-C18:1) -> Acyl phosphatidylglycerol (n-C18:1) + Glycerophosphoglycerol | cytosol | - | pldB | -
PSSA181: Phosphatidylserine syntase (n-C18:1) | CDP-1,2-dioctadec-11-enoylglycerol + L-Serine -> CMP + H+ + Phosphatidylserine (dioctadec-11-enoyl, n-C18:1) | cytosol | 2.7.8.8 | pssA | -
PSD181: Phosphatidylserine decarboxylase (n-C18:1) | H+ + Phosphatidylserine (dioctadec-11-enoyl, n-C18:1) -> CO2 + Phosphatidylethanolamine (dioctadec-11-enoyl, n-C18:1) | cytosol | 4.1.1.65 | Z5766 | -
CFAS180E: Cyclopropane fatty acid synthase (Phosphatidylethanolamine, n-C18:0) | 2 S-Adenosyl-L-methionine + Phosphatidylethanolamine (dioctadec-11-enoyl, n-C18:1) -> 2 S-Adenosyl-L-homocysteine + Cyclopropane phosphatidylethanolamine (dioctadec-11,12-cyclo-anoyl, n-C18:0 cyclo) + 2 H+ | cytosol | 2.1.1.79 | cfa | -
G3PAT120: Glycerol-3-phosphate acyltransferase (C12:0) | Dodecanoyl-ACP (n-C12:0ACP) + Glycerol 3-phosphate -> 1-dodecanoyl-sn-glycerol 3-phosphate + Acyl carrier protein | cytosol | 2.3.1.15 | acpP and plsB | -
G3PAT140: Glycerol-3-phosphate acyltransferase (C14:0) | Glycerol 3-phosphate + Myristoyl-ACP (n-C14:0ACP) -> 1-tetradecanoyl-sn-glycerol 3-phosphate + Acyl carrier protein | cytosol | 2.3.1.15 | acpP and plsB | -
G3PAT141: Glycerol-3-phosphate acyltransferase (C14:1) | Glycerol 3-phosphate + Cis-tetradec-7-enoyl-[acyl-carrier protein] (n-C14:1) -> 1-tetradec-7-enoyl-sn-glycerol 3-phosphate + Acyl carrier protein | cytosol | 2.3.1.15 | acpP and plsB | -
G3PAT160: Glycerol-3-phosphate acyltransferase (C16:0) | Glycerol 3-phosphate + Palmitoyl-ACP (n-C16:0ACP) -> 1-hexadecanoyl-sn-glycerol 3-phosphate + Acyl carrier protein | cytosol | 2.3.1.15 | acpP and plsB | -
G3PAT161: Glycerol-3-phosphate acyltransferase (C16:1) | Glycerol 3-phosphate + Cis-hexadec-9-enoyl-[acyl-carrier protein] (n-C16:1) -> 1-hexadec-9-enoyl-sn-glycerol 3-phosphate + Acyl carrier protein | cytosol | 2.3.1.15 | acpP and plsB | -
G3PAT180: Glycerol-3-phosphate acyltransferase (C18:0) | Glycerol 3-phosphate + Octadecanoyl-ACP (n-C18:0ACP) -> 1-octadecanoyl-sn-glycerol 3-phosphate + Acyl carrier protein | cytosol | 2.3.1.15 | acpP and plsB | -
G3PAT181: Glycerol-3-phosphate acyltransferase (C18:1) | Glycerol 3-phosphate + Cis-octadec-11-enoyl-[acyl-carrier protein] (n-C18:1) -> 1-octadec-11-enoyl-sn-glycerol 3-phosphate + Acyl carrier protein | cytosol | 2.3.1.15 | acpP and plsB | -
PSSA140: Phosphatidylserine syntase (n-C14:0) | CDP-1,2-ditetradecanoylglycerol + L-Serine -> CMP + H+ + Phosphatidylserine (ditetradecanoyl, n-C14:0) | cytosol | - | pssA | -
PSD140: Phosphatidylserine decarboxylase (n-C14:0) | H+ + Phosphatidylserine (ditetradecanoyl, n-C14:0) -> CO2 + Phosphatidylethanolamine (ditetradecanoyl, n-C14:0) | cytosol | - | Z5766 | -
LPLIPAL2ATG120: Lysophospholipase L2 (acyltransferase, 2-acyl-glycerophosphoglycerol, n-C12:0) | 2-Acyl-sn-glycero-3-phosphoglycerol (n-C12:0) + Phosphatidylglycerol (didodecanoyl, n-C12:0) -> Acyl phosphatidylglycerol (n-C12:0) + Glycerophosphoglycerol | cytosol | - | pldB | -
PSSA120: Phosphatidylserine syntase (n-C12:0) | CDP-1,2-didodecanoylglycerol + L-Serine -> CMP + H+ + Phosphatidylserine (didodecanoyl, n-C12:0) | cytosol | 2.7.8.8 | pssA | -
PSD120: Phosphatidylserine decarboxylase (n-C12:0) | H+ + Phosphatidylserine (didodecanoyl, n-C12:0) -> CO2 + Phosphatidylethanolamine (didodecanoyl, n-C12:0) | cytosol | 4.1.1.65 | Z5766 | -
APH120: Acylphosphatase (C12:0) | Dodecanoly-phosphate (n-C12:0) + H2O -> Dodecanoate (n-C12:0) + 2 H+ + Phosphate | cytosol | - | Z1320 | -
2AGPEAT120: 2-acyl-glycerophospho-ethanolamine acyltransferase (n-C12:0) | 2-Acyl-sn-glycero-3-phosphoethanolamine (n-C12:0) + ATP + Dodecanoate (n-C12:0) -> AMP + Phosphatidylethanolamine (didodecanoyl, n-C12:0) + Diphosphate | cytosol | - | aas | -
2AGPGAT120: 2-acyl-glycerophospho-glycerol acyltransferase (n-C12:0) | 2-Acyl-sn-glycero-3-phosphoglycerol (n-C12:0) + ATP + Dodecanoate (n-C12:0) -> AMP + Phosphatidylglycerol (didodecanoyl, n-C12:0) + Diphosphate | cytosol | - | aas | -
ACPPAT140: Acyl-(acyl carrier protein):phosphate acyltransferase (C14:0) | H+ + Myristoyl-ACP (n-C14:0ACP) + Phosphate -> Acyl carrier protein + Tetradecanoyl-phosphate (n-C14:0) | cytosol | - | acpP and plsX | -
APH140: Acylphosphatase (C14:0) | H2O + Tetradecanoyl-phosphate (n-C14:0) -> 2 H+ + Phosphate + Tetradecanoate (n-C14:0) | cytosol | - | Z1320 | -
2AGPEAT140: 2-acyl-glycerophospho-ethanolamine acyltransferase (n-C14:0) | 2-Acyl-sn-glycero-3-phosphoethanolamine (n-C14:0) + ATP + Tetradecanoate (n-C14:0) -> AMP + Phosphatidylethanolamine (ditetradecanoyl, n-C14:0) + Diphosphate | cytosol | - | aas | -
2AGPGAT140: 2-acyl-glycerophospho-glycerol acyltransferase (n-C14:0) | 2-Acyl-sn-glycero-3-phosphoglycerol (n-C14:0) + ATP + Tetradecanoate (n-C14:0) -> AMP + Phosphatidylglycerol (ditetradecanoyl, n-C14:0) + Diphosphate | cytosol | - | aas | -
ACPPAT141: Acyl-(acyl carrier protein):phosphate acyltransferase (C14:1) | H+ + Phosphate + Cis-tetradec-7-enoyl-[acyl-carrier protein] (n-C14:1) -> Acyl carrier protein + Tetradecanoyl-phosphate (n-C14:1) | cytosol | - | acpP and plsX | -
APH141: Acylphosphatase (C14:1) | H2O + Tetradecanoyl-phosphate (n-C14:1) -> 2 H+ + Phosphate + Tetradecenoate (n-C14:1) | cytosol | - | Z1320 | -
2AGPEAT141: 2-acyl-glycerophospho-ethanolamine acyltransferase (n-C14:1) | 2-Acyl-sn-glycero-3-phosphoethanolamine (n-C14:1) + ATP + Tetradecenoate (n-C14:1) -> AMP + Phosphatidylethanolamine (ditetradec-7-enoyl, n-C14:1) + Diphosphate | cytosol | - | aas | -
2AGPGAT141: 2-acyl-glycerophospho-glycerol acyltransferase (n-C14:1) | 2-Acyl-sn-glycero-3-phosphoglycerol (n-C14:1) + ATP + Tetradecenoate (n-C14:1) -> AMP + Phosphatidylglycerol (ditetradec-7-enoyl, n-C14:1) + Diphosphate | cytosol | - | aas | -
ACPPAT160: Acyl-(acyl carrier protein):phosphate acyltransferase (C16:0) | H+ + Palmitoyl-ACP (n-C16:0ACP) + Phosphate -> Acyl carrier protein + Hexadecanoyl-phosphate (n-C16:0) | cytosol | - | acpP and plsX | -
APH160: Acylphosphatase (C16:0) | H2O + Hexadecanoyl-phosphate (n-C16:0) -> 2 H+ + Hexadecanoate (n-C16:0) + Phosphate | cytosol | - | Z1320 | -
2AGPEAT160: 2-acyl-glycerophospho-ethanolamine acyltransferase (n-C16:0) | 2-Acyl-sn-glycero-3-phosphoethanolamine (n-C16:0) + ATP + Hexadecanoate (n-C16:0) -> AMP + Phosphatidylethanolamine (dihexadecanoyl, n-C16:0) + Diphosphate | cytosol | 2.3.1.40 | aas | -
2AGPGAT160: 2-acyl-glycerophospho-glycerol acyltransferase (n-C16:0) | 2-Acyl-sn-glycero-3-phosphoglycerol (n-C16:0) + ATP + Hexadecanoate (n-C16:0) -> AMP + Phosphatidylglycerol (dihexadecanoyl, n-C16:0) + Diphosphate | cytosol | - | aas | -
ACPPAT161: Acyl-(acyl carrier protein):phosphate acyltransferase (C16:1) | H+ + Cis-hexadec-9-enoyl-[acyl-carrier protein] (n-C16:1) + Phosphate -> Acyl carrier protein + Hexadecanoyl-phosphate (n-C16:1) | cytosol | - | acpP and plsX | -
APH161: Acylphosphatase (C16:1) | H2O + Hexadecanoyl-phosphate (n-C16:1) -> 2 H+ + Hexadecenoate (n-C16:1) + Phosphate | cytosol | - | Z1320 | -
2AGPEAT161: 2-acyl-glycerophospho-ethanolamine acyltransferase (n-C16:1) | 2-Acyl-sn-glycero-3-phosphoethanolamine (n-C16:1) + ATP + Hexadecenoate (n-C16:1) -> AMP + Phosphatidylethanolamine (dihexadec-9enoyl, n-C16:1) + Diphosphate | cytosol | - | aas | -
2AGPGAT161: 2-acyl-glycerophospho-glycerol acyltransferase (n-C16:1) | 2-Acyl-sn-glycero-3-phosphoglycerol (n-C16:1) + ATP + Hexadecenoate (n-C16:1) -> AMP + Phosphatidylglycerol (dihexadec-9-enoyl, n-C16:1) + Diphosphate | cytosol | - | aas | -
ACPPAT180: Acyl-(acyl carrier protein):phosphate acyltransferase (C18:0) | H+ + Octadecanoyl-ACP (n-C18:0ACP) + Phosphate -> Acyl carrier protein + Octadecanoyl-phosphate (n-C18:0) | cytosol | - | acpP and plsX | -
APH180: Acylphosphatase (C18:0) | H2O + Octadecanoyl-phosphate (n-C18:0) -> 2 H+ + Octadecanoate (n-C18:0) + Phosphate | cytosol | - | Z1320 | -
2AGPEAT180: 2-acyl-glycerophospho-ethanolamine acyltransferase (n-C18:0) | 2-Acyl-sn-glycero-3-phosphoethanolamine (n-C18:0) + ATP + Octadecanoate (n-C18:0) -> AMP + Phosphatidylethanolamine (dioctadecanoyl, n-C18:0) + Diphosphate | cytosol | 2.3.1.40 | aas | -
2AGPGAT180: 2-acyl-glycerophospho-glycerol acyltransferase (n-C18:0) | 2-Acyl-sn-glycero-3-phosphoglycerol (n-C18:0) + ATP + Octadecanoate (n-C18:0) -> AMP + Phosphatidylglycerol (dioctadecanoyl, n-C18:0) + Diphosphate | cytosol | - | aas | -
ACPPAT181: Acyl-(acyl carrier protein):phosphate acyltransferase (C18:1) | H+ + Cis-octadec-11-enoyl-[acyl-carrier protein] (n-C18:1) + Phosphate -> Acyl carrier protein + Octadecanoyl-phosphate (n-C18:1) | cytosol | - | acpP and plsX | -
APH181: Acylphosphatase (C18:1) | H2O + Octadecanoyl-phosphate (n-C18:1) -> 2 H+ + Octadecenoate (n-C18:1) + Phosphate | cytosol | - | Z1320 | -
2AGPEAT181: 2-acyl-glycerophospho-ethanolamine acyltransferase (n-C18:1) | 2-Acyl-sn-glycero-3-phosphoethanolamine (n-C18:1) + ATP + Octadecenoate (n-C18:1) -> AMP + Phosphatidylethanolamine (dioctadec-11-enoyl, n-C18:1) + Diphosphate | cytosol | - | aas | -
2AGPGAT181: 2-acyl-glycerophospho-glycerol acyltransferase (n-C18:1) | 2-Acyl-sn-glycero-3-phosphoglycerol (n-C18:1) + ATP + Octadecenoate (n-C18:1) -> AMP + Phosphatidylglycerol (dioctadec-11-enoyl, n-C18:1) + Diphosphate | cytosol | - | aas | -